Organism: Homo sapiens
Modification: methylation

Substrates and sites (the sources may list a subunit or partner of the modifying enzyme):
1. H3C3: Lys28 [SIGNOR; PMID 24987060]

Enzyme: RBBP4
Protein name: Histone-binding protein RBBP4